Signaling pathways associated with CRKL, GAB2, and FRS2.CRKL is activated by multiple types of cell surface receptors including integrin receptors upon binding to extracellular matrix (ECM), cytokine receptors, and growth factor receptors
Oncogenic Signaling Adaptor Proteins. Leo Y. Luo, et al. J Genet Genomics. ;42(10):521-529. PMC4643408, Fig. 2

Overview of the signaling pathways associated with CRKL, GAB2, and FRS2.CRKL is activated by multiple types of cell surface receptors including integrin receptors upon binding to extracellular matrix (ECM), cytokine receptors, and growth factor receptors. GAB2 and FRS2 are primarily activated by growth factor receptors. FRS2 exhibits more specificity towards fibroblast growth factor receptors and neutrophin receptors. All three adaptor proteins lead to Ras/MAPK and PI3K/AKT pathway activation that promote cancer initiation and progression.

Automatic matches of the figure's words to Homo sapiens gene names (unchecked): EGF, HGF, GRB2, FRS2, CRKL, GAB2
